Transport; Inner Membrane in Escherichia coli LF82
Subsystem of iLF82_1304, a genome-scale metabolic model of Escherichia coli LF82. It holds 7 reactions and 1 gene.

1. Cyanate transport via proton symport (periplasm)
   Cyanate [periplasm] + H+ [periplasm] => Cyanate [cytosol] + H+ [cytosol]

2. S-methylmethionine permease (periplasm)
   H+ [periplasm] + S-Methyl-L-methionine [periplasm] => H+ [cytosol] + S-Methyl-L-methionine [cytosol]

3. 2-O-alpha-mannosyl-D-glycerate transport via PEP:Pyr PTS (periplasm)
   2(alpha-D-Mannosyl)-D-glycerate [periplasm] + Phosphoenolpyruvate [cytosol] => 2(alpha-D-Mannosyl-6-phosphate)-D-glycerate [cytosol] + Pyruvate [cytosol]

4. 3-hydroxycinnamic acid transport via proton symport, reversible (periplasm)
   3-hydroxycinnamic acid [periplasm] + H+ [periplasm] <=> 3-hydroxycinnamic acid [cytosol] + H+ [cytosol]

5. Psicoselysine transport via proton symport (periplasm)
   H+ [periplasm] + Psicoselysine [periplasm] => H+ [cytosol] + Psicoselysine [cytosol]

6. Indole transport via proton symport, irreversible (periplasm)
   H+ [cytosol] + Indole [cytosol] => H+ [periplasm] + Indole [periplasm]
   Genes: acrA

7. 3-(3-hydroxyphenyl)propionate transport via proton symport, reversible (periplasm)
   3-(3-hydroxy-phenyl)propionate [periplasm] + H+ [periplasm] <=> 3-(3-hydroxy-phenyl)propionate [cytosol] + H+ [cytosol]